FARS2
Type: protein
Organism: Homo sapiens
Identifier: O95363
Protein name: Phenylalanine--tRNA ligase, mitochondrial

Curated causal relations that act on it:
- QRICH1 (Transcriptional regulator QRICH1) increases the expression of FARS2 by transcriptional regulation.
  Evidence (PMID 33384352; Homo sapiens): QRICH1 promotes the expression of translation-related genes. our combined ChIP-seq and RNA-seq analyses identified that QRICH1 and ATF4 were enriched at the promoters of these specific tRNA synthetases, and that ER stress positively regulated their transcription (Fig. 4I). Together, these findings suggest that QRICH1 and ATF4 modulate tRNA metabolic processes to promote secreted protein synthesis during ER stress.